CH25H, cholesterol 25-hydroxylase (Homo sapiens)
================================================

Lipid-related gene in the LIPID MAPS Proteome Database (LMP001605). Gene ID 9023. UniProt O95992.

Synonyms: C25H
Map Location: 10q23
EC Number: 1.14.99.38
Summary: This is an intronless gene that is involved in cholesterol and lipid metabolism. The encoded protein is a membrane protein and contains clusters of histidine residues essential for catalytic activity. Unlike most other sterol hydroxylases, this enzyme is a member of a small family of enzymes that utilize diiron cofactors to catalyze the hydroxylation of hydrophobic substrates. [provided by RefSeq, Jul 2008]
Catalytic Activity: Cholesterol + AH(2) + O(2) = 25- hydroxycholesterol + A + H(2)O.
Cofactor: Name=Fe cation; Xref=ChEBI
Function: Catalyzes the formation of 25-hydroxycholesterol from cholesterol, leading to repress cholesterol biosynthetic enzymes. May play an important role in regulating lipid metabolism by synthesizing a corepressor that blocks sterol regulatory element binding protein (SREBP) processing. In testis, production of 25- hydroxycholesterol by macrophages may play a role in Leydig cell differentiation.
Ptm: N-glycosylated.
Similarity: Belongs to the sterol desaturase family.
Subcellular Location: Endoplasmic reticulum membrane {ECO
KEGG pathways: Primary bile acid biosynthesis
Reactome pathways: Bile acid and bile salt metabolism; Synthesis of bile acids and bile salts
GO function: cholesterol 25-hydroxylase activity (IEA); iron ion binding (IEA); steroid hydroxylase activity (TAS)
GO process: bile acid biosynthetic process (TAS); bile acid metabolic process (TAS); cholesterol metabolic process (IEA); fatty acid biosynthetic process (IEA); lipid metabolic process (TAS); small molecule metabolic process (TAS); sterol biosynthetic process (IEA)
GO component: cytosol (TAS); endoplasmic reticulum (IEA); integral component of membrane (IEA)
Domains: Fatty_acid_hydroxylase